phosphatidylethanolamine (18:0/18:2(9Z,12Z)) (cpd30459) in ModelSEED biochemistry

Formed in:
- H2O [inside] + ATP [inside] + phosphatidylethanolamine (18:0/18:2(9Z,12Z)) [inside] => ADP [inside] + Phosphate [inside] + H+ [inside] + phosphatidylethanolamine (18:0/18:2(9Z,12Z)) [outside] (rxn34430)
- 2 NADH + O2 + 2 H+ + phosphatidylethanolamine (18:0/18:1(9Z)) <=> 2 H2O + 2 NAD + phosphatidylethanolamine (18:0/18:2(9Z,12Z)) (rxn35014)
- L-2-Lysophosphatidylethanolamine + linoleic coenzyme A <=> CoA + phosphatidylethanolamine (18:0/18:2(9Z,12Z)) (rxn35143)
Consumed in:
- 2 NADH + O2 + 2 H+ + phosphatidylethanolamine (18:0/18:2(9Z,12Z)) <=> 2 H2O + 2 NAD + phosphatidylethanolamine (18:0/18:3(5Z,9Z,12Z)) (rxn35011)
- H2O + phosphatidylethanolamine (18:0/18:2(9Z,12Z)) <=> H+ + L-2-Lysophosphatidylethanolamine + linoleic acid (all cis C18:2) n-6 (rxn35184)
- H2O + phosphatidylethanolamine (18:0/18:2(9Z,12Z)) <=> H+ + Aminoethanol + 1-octadecanoyl,2-(9Z,12Z)-octadecadienoyl-sn-glycerol 3-phosphate (rxn35197)